Organism: Halorhodospira halophila (strain DSM 244 / SL1) (Ectothiorhodospira halophila (strain DSM 244 / SL1))

Sub-pathway: L-histidine from 5-phospho-alpha-D-ribose 1-diphosphate
Step 1 of 9: ATP phosphoribosyltransferase, gene hisG (Hhal_2113), UniProt A1WYW5, EC 2.4.2.17
  1-(5-phospho-beta-D-ribosyl)-ATP + diphosphate = 5-phospho-alpha-D-ribose 1-diphosphate + ATP [RHEA:18473]
  Location: Cytoplasm
  Evidence for the pathway: by sequence model
Step 2 of 9: Phosphoribosyl-ATP pyrophosphatase, gene hisE (Hhal_1090), UniProt A1WW04, EC 3.6.1.31
  1-(5-phospho-beta-D-ribosyl)-ATP + H2O = 1-(5-phospho-beta-D-ribosyl)-5'-AMP + diphosphate + H(+) [RHEA:22828]
  Location: Cytoplasm
  Evidence for the pathway: by sequence model
Step 3 of 9: Phosphoribosyl-AMP cyclohydrolase, gene hisI (Hhal_1726), UniProt A1WXS8, EC 3.5.4.19
  1-(5-phospho-beta-D-ribosyl)-5'-AMP + H2O = 1-(5-phospho-beta-D-ribosyl)-5-[(5-phospho-beta-D-ribosylamino)methylideneamino]imidazole-4-carboxamide [RHEA:20049]
  Cofactors: Mg(2+), Zn(2+)
  Location: Cytoplasm
  Evidence for the pathway: by sequence model
Step 4 of 9: 1-(5-phosphoribosyl)-5-[(5-phosphoribosylamino)methylideneamino] imidazole-4-carboxamide isomerase, gene hisA (Hhal_1092), UniProt A1WW06, EC 5.3.1.16
  1-(5-phospho-beta-D-ribosyl)-5-[(5-phospho-beta-D-ribosylamino)methylideneamino]imidazole-4-carboxamide = 5-[(5-phospho-1-deoxy-D-ribulos-1-ylimino)methylamino]-1-(5-phospho-beta-D-ribosyl)imidazole-4-carboxamide [RHEA:15469]
  Location: Cytoplasm
  Evidence for the pathway: by sequence model
Step 5 of 9: Imidazole glycerol phosphate synthase subunit HisF, gene hisF (Hhal_1091), UniProt A1WW05, EC 4.3.2.10
  5-[(5-phospho-1-deoxy-D-ribulos-1-ylimino)methylamino]-1-(5-phospho-beta-D-ribosyl)imidazole-4-carboxamide + L-glutamine = D-erythro-1-(imidazol-4-yl)glycerol 3-phosphate + 5-amino-1-(5-phospho-beta-D-ribosyl)imidazole-4-carboxamide + L-glutamate + H(+) [RHEA:24793]
  Location: Cytoplasm
  Evidence for the pathway: by sequence model
Step 6 of 9: Imidazoleglycerol-phosphate dehydratase, gene hisB (Hhal_1094), UniProt A1WW08, EC 4.2.1.19
  D-erythro-1-(imidazol-4-yl)glycerol 3-phosphate = 3-(imidazol-4-yl)-2-oxopropyl phosphate + H2O [RHEA:11040]
  Location: Cytoplasm
  Evidence for the pathway: by sequence model

Pathway: L-histidine biosynthesis (amino-acid biosynthesis) in Halorhodospira halophila (strain DSM 244 / SL1) (Ectothiorhodospira halophila (strain DSM 244 / SL1)).
